Two_Clusters_200nm_channels_sim-10 (Virtual Cell model, repository ChrisAlexNorman/SynaSim)

cloned from 'Two Clusters Master' owned by user cnorman
cloned from 'Model 2 - two clusters' owned by user Mendonca_et_al_2022
cloned from 'Model 2 - two clusters' owned by user SnFr_project1
cloned from 'Nat_Comm_project' owned by user virtual_synapse
cloned from 'CaM_project_11' owned by user yuliatimka_1_001
cloned from 'CaM_project_7' owned by user Volynski_1_001
cloned from 'CaM_project_6' owned by user yuliatimka_1_001
cloned from 'PCD_004_Gauss_pump1' owned by user Volynski_1_001
cloned from 'PCD_003_NL_pump1' owned by user yuliatimka_1_001
cloned from 'PCD_003_NL_pump1' owned by user Volynski_1_001
cloned from 'PCD_001' owned by user Volynski
cloned from '!Test model 1' owned by user yuliatimka

Compartments: extracellular; cytosol; Membrane

Species
- CaNrCaNrCaCrCaCr [cytosol]: initial (5.41E-9 * CaM1_initial)
- CaEnB2 [cytosol]: initial 16.551
- CaNrCaNrCaCtCr [cytosol]: initial (5.63E-8 * CaM1_initial)
- ATPCa [cytosol]: initial 0.014
- CaEnB1 [cytosol]: initial 10.304
- EnB2 [cytosol]: initial 78.449
- NtNtCtCt [cytosol]: initial (0.996 * CaM1_initial)
- CaNtNrCtCt [cytosol]: initial (4.79E-4 * CaM1_initial)
- NtNtCaCtCr [cytosol]: initial (0.00322 * CaM1_initial)
- pump [Membrane]: initial (z < 0.415)
- NtNtCaCrCaCr [cytosol]: initial (3.09E-4 * CaM1_initial)
- ATP [cytosol]: initial 57.986
- Ca [cytosol]: initial 0.05
- CaNrCaNrCtCt [cytosol]: initial (1.74E-5 * CaM1_initial)
- CaNtNrCaCrCaCr [cytosol]: initial (1.49E-7 * CaM1_initial)
- CaNtNrCaCtCr [cytosol]: initial (1.55E-6 * CaM1_initial)
- EnB1 [cytosol]: initial 84.696
- Ca_extracellular [extracellular]: initial 0
- ntntctct [cytosol]: initial ((0.996 * (((x ^ 2.0) + (y ^ 2.0) + (z ^ 2.0)) >= 0.0841) * (z < 0.245) * mem1 * CaM2_initial) + (0.996 * (z >= 0.245) * mem2 * CaM2_initial))
- Cantnrctct [cytosol]: initial ((4.79E-4 * (((x ^ 2.0) + (y ^ 2.0) + (z ^ 2.0)) >= 0.0841) * (z < 0.245) * mem1 * CaM2_initial) + (4.79E-4 * (z >= 0.245) * mem2 * CaM2_initial))
- ntntCactcr [cytosol]: initial ((0.00322 * (((x ^ 2.0) + (y ^ 2.0) + (z ^ 2.0)) >= 0.0841) * (z < 0.245) * mem1 * CaM2_initial) + (0.00322 * (z >= 0.245) * mem2 * CaM2_initial))
- CanrCanrctct [cytosol]: initial ((1.74E-5 * (((x ^ 2.0) + (y ^ 2.0) + (z ^ 2.0)) >= 0.0841) * (z < 0.245) * mem1 * CaM2_initial) + (1.74E-5 * (z >= 0.245) * mem2 * CaM2_initial))
- CantnrCactcr [cytosol]: initial ((1.55E-6 * (((x ^ 2.0) + (y ^ 2.0) + (z ^ 2.0)) >= 0.0841) * (z < 0.245) * mem1 * CaM2_initial) + (1.55E-6 * (z >= 0.245) * mem2 * CaM2_initial))
- ntntCacrCacr [cytosol]: initial ((3.09E-4 * (((x ^ 2.0) + (y ^ 2.0) + (z ^ 2.0)) >= 0.0841) * (z < 0.245) * mem1 * CaM2_initial) + (3.09E-4 * (z >= 0.245) * mem2 * CaM2_initial))
- CanrCanrCactcr [cytosol]: initial ((5.63E-8 * (((x ^ 2.0) + (y ^ 2.0) + (z ^ 2.0)) >= 0.0841) * (z < 0.245) * mem1 * CaM2_initial) + (5.63E-8 * (z >= 0.245) * mem2 * CaM2_initial))
- CantnrCacrCacr [cytosol]: initial ((1.49E-7 * (((x ^ 2.0) + (y ^ 2.0) + (z ^ 2.0)) >= 0.0841) * (z < 0.245) * mem1 * CaM2_initial) + (1.49E-7 * (z >= 0.245) * mem2 * CaM2_initial))
- CanrCanrCacrCacr [cytosol]: initial ((5.41E-9 * (((x ^ 2.0) + (y ^ 2.0) + (z ^ 2.0)) >= 0.0841) * (z < 0.245) * mem1 * CaM2_initial) + (5.41E-9 * mem2 * CaM2_initial * (z >= 0.245)))
- CaChC1PQ1_Membrane [Membrane]: initial ((x >= (xC1PQ1 - (0.5 * dC1PQ1))) * (x <= (xC1PQ1 + (0.5 * dC1PQ1))) * (y >= (yC1PQ1 - (0.5 * dC1PQ1))) * (y <= (yC1PQ1 + (0.5 * dC1PQ1))) * (z >= 0.42))
- CaChC1PQ2_Membrane [Membrane]: initial ((x >= (xC1PQ2 - (0.5 * dC1PQ2))) * (x <= (xC1PQ2 + (0.5 * dC1PQ2))) * (y >= (yC1PQ2 - (0.5 * dC1PQ2))) * (y <= (yC1PQ2 + (0.5 * dC1PQ2))) * (z >= 0.42))
- CaChC1PQ3_Membrane [Membrane]: initial ((x >= (xC1PQ3 - (0.5 * dC1PQ3))) * (x <= (xC1PQ3 + (0.5 * dC1PQ3))) * (y >= (yC1PQ3 - (0.5 * dC1PQ3))) * (y <= (yC1PQ3 + (0.5 * dC1PQ3))) * (z >= 0.42))
- CaChC1PQ4_Membrane [Membrane]: initial ((x >= (xC1PQ4 - (0.5 * dC1PQ4))) * (x <= (xC1PQ4 + (0.5 * dC1PQ4))) * (y >= (yC1PQ4 - (0.5 * dC1PQ4))) * (y <= (yC1PQ4 + (0.5 * dC1PQ4))) * (z >= 0.42))
- CaChC1PQ6_Membrane [Membrane]: initial ((x >= (xC1PQ6 - (0.5 * dC1PQ6))) * (x <= (xC1PQ6 + (0.5 * dC1PQ6))) * (y >= (yC1PQ6 - (0.5 * dC1PQ6))) * (y <= (yC1PQ6 + (0.5 * dC1PQ6))) * (z >= 0.42))
- CaChC1PQ5_Membrane [Membrane]: initial ((x >= (xC1PQ5 - (0.5 * dC1PQ5))) * (x <= (xC1PQ5 + (0.5 * dC1PQ5))) * (y >= (yC1PQ5 - (0.5 * dC1PQ5))) * (y <= (yC1PQ5 + (0.5 * dC1PQ5))) * (z >= 0.42))
- CaChC1PQ7_Membrane [Membrane]: initial ((x >= (xC1PQ7 - (0.5 * dC1PQ7))) * (x <= (xC1PQ7 + (0.5 * dC1PQ7))) * (y >= (yC1PQ7 - (0.5 * dC1PQ7))) * (y <= (yC1PQ7 + (0.5 * dC1PQ7))) * (z >= 0.42))
- CaChC1N1_Membrane [Membrane]: initial ((x >= (xC1N1 - (0.5 * dC1N1))) * (x <= (xC1N1 + (0.5 * dC1N1))) * (y >= (yC1N1 - (0.5 * dC1N1))) * (y <= (yC1N1 + (0.5 * dC1N1))) * (z >= 0.42))
- CaChC1N5_Membrane [Membrane]: initial ((x >= (xC1N5 - (0.5 * dC1N5))) * (x <= (xC1N5 + (0.5 * dC1N5))) * (y >= (yC1N5 - (0.5 * dC1N5))) * (y <= (yC1N5 + (0.5 * dC1N5))) * (z >= 0.42))
- CaChC1R1_Membrane [Membrane]: initial ((x >= (xC1R1 - (0.5 * dC1R1))) * (x <= (xC1R1 + (0.5 * dC1R1))) * (y >= (yC1R1 - (0.5 * dC1R1))) * (y <= (yC1R1 + (0.5 * dC1R1))) * (z >= 0.42))
- CaChC1N2_Membrane [Membrane]: initial ((x >= (xC1N2 - (0.5 * dC1N2))) * (x <= (xC1N2 + (0.5 * dC1N2))) * (y >= (yC1N2 - (0.5 * dC1N2))) * (y <= (yC1N2 + (0.5 * dC1N2))) * (z >= 0.42))
- CaChC1N8_Membrane [Membrane]: initial ((x >= (xC1N8 - (0.5 * dC1N8))) * (x <= (xC1N8 + (0.5 * dC1N8))) * (y >= (yC1N8 - (0.5 * dC1N8))) * (y <= (yC1N8 + (0.5 * dC1N8))) * (z >= 0.42))
- CaChC1N7_Membrane [Membrane]: initial ((x >= (xC1N7 - (0.5 * dC1N7))) * (x <= (xC1N7 + (0.5 * dC1N7))) * (y >= (yC1N7 - (0.5 * dC1N7))) * (y <= (yC1N7 + (0.5 * dC1N7))) * (z >= 0.42))
- CaChC1N4_Membrane [Membrane]: initial ((x >= (xC1N4 - (0.5 * dC1N4))) * (x <= (xC1N4 + (0.5 * dC1N4))) * (y >= (yC1N4 - (0.5 * dC1N4))) * (y <= (yC1N4 + (0.5 * dC1N4))) * (z >= 0.42))
- CaChC1N6_Membrane [Membrane]: initial ((x >= (xC1N6 - (0.5 * dC1N6))) * (x <= (xC1N6 + (0.5 * dC1N6))) * (y >= (yC1N6 - (0.5 * dC1N6))) * (y <= (yC1N6 + (0.5 * dC1N6))) * (z >= 0.42))
- CaChC1N3_Membrane [Membrane]: initial ((x >= (xC1N3 - (0.5 * dC1N3))) * (x <= (xC1N3 + (0.5 * dC1N3))) * (y >= (yC1N3 - (0.5 * dC1N3))) * (y <= (yC1N3 + (0.5 * dC1N3))) * (z >= 0.42))
- CaChC2N3_Membrane [Membrane]: initial ((x >= (xC2N3 - (0.5 * dC2N3))) * (x <= (xC2N3 + (0.5 * dC2N3))) * (y >= (yC2N3 - (0.5 * dC2N3))) * (y <= (yC2N3 + (0.5 * dC2N3))) * (z >= 0.42))
- CaChC2N1_Membrane [Membrane]: initial ((x >= (xC2N1 - (0.5 * dC2N1))) * (x <= (xC2N1 + (0.5 * dC2N1))) * (y >= (yC2N1 - (0.5 * dC2N1))) * (y <= (yC2N1 + (0.5 * dC2N1))) * (z >= 0.42))
- CaChC2N8_Membrane [Membrane]: initial ((x >= (xC2N8 - (0.5 * dC2N8))) * (x <= (xC2N8 + (0.5 * dC2N8))) * (y >= (yC2N8 - (0.5 * dC2N8))) * (y <= (yC2N8 + (0.5 * dC2N8))) * (z >= 0.42))
- CaChC2N7_Membrane [Membrane]: initial ((x >= (xC2N7 - (0.5 * dC2N7))) * (x <= (xC2N7 + (0.5 * dC2N7))) * (y >= (yC2N7 - (0.5 * dC2N7))) * (y <= (yC2N7 + (0.5 * dC2N7))) * (z >= 0.42))
- CaChC2N4_Membrane [Membrane]: initial ((x >= (xC2N4 - (0.5 * dC2N4))) * (x <= (xC2N4 + (0.5 * dC2N4))) * (y >= (yC2N4 - (0.5 * dC2N4))) * (y <= (yC2N4 + (0.5 * dC2N4))) * (z >= 0.42))
- CaChC2PQ7_Membrane [Membrane]: initial ((x >= (xC2PQ7 - (0.5 * dC2PQ7))) * (x <= (xC2PQ7 + (0.5 * dC2PQ7))) * (y >= (yC2PQ7 - (0.5 * dC2PQ7))) * (y <= (yC2PQ7 + (0.5 * dC2PQ7))) * (z >= 0.42))
- CaChC2N5_Membrane [Membrane]: initial ((x >= (xC2N5 - (0.5 * dC2N5))) * (x <= (xC2N5 + (0.5 * dC2N5))) * (y >= (yC2N5 - (0.5 * dC2N5))) * (y <= (yC2N5 + (0.5 * dC2N5))) * (z >= 0.42))
- CaChC2PQ5_Membrane [Membrane]: initial ((x >= (xC2PQ5 - (0.5 * dC2PQ5))) * (x <= (xC2PQ5 + (0.5 * dC2PQ5))) * (y >= (yC2PQ5 - (0.5 * dC2PQ5))) * (y <= (yC2PQ5 + (0.5 * dC2PQ5))) * (z >= 0.42))
- CaChC2N2_Membrane [Membrane]: initial ((x >= (xC2N2 - (0.5 * dC2N2))) * (x <= (xC2N2 + (0.5 * dC2N2))) * (y >= (yC2N2 - (0.5 * dC2N2))) * (y <= (yC2N2 + (0.5 * dC2N2))) * (z >= 0.42))
- CaChC2PQ2_Membrane [Membrane]: initial ((x >= (xC2PQ2 - (0.5 * dC2PQ2))) * (x <= (xC2PQ2 + (0.5 * dC2PQ2))) * (y >= (yC2PQ2 - (0.5 * dC2PQ2))) * (y <= (yC2PQ2 + (0.5 * dC2PQ2))) * (z >= 0.42))
- CaChC2PQ3_Membrane [Membrane]: initial ((x >= (xC2PQ3 - (0.5 * dC2PQ3))) * (x <= (xC2PQ3 + (0.5 * dC2PQ3))) * (y >= (yC2PQ3 - (0.5 * dC2PQ3))) * (y <= (yC2PQ3 + (0.5 * dC2PQ3))) * (z >= 0.42))
- CaChC2PQ1_Membrane [Membrane]: initial ((x >= (xC2PQ1 - (0.5 * dC2PQ1))) * (x <= (xC2PQ1 + (0.5 * dC2PQ1))) * (y >= (yC2PQ1 - (0.5 * dC2PQ1))) * (y <= (yC2PQ1 + (0.5 * dC2PQ1))) * (z >= 0.42))
- CaChC2PQ4_Membrane [Membrane]: initial ((x >= (xC2PQ4 - (0.5 * dC2PQ4))) * (x <= (xC2PQ4 + (0.5 * dC2PQ4))) * (y >= (yC2PQ4 - (0.5 * dC2PQ4))) * (y <= (yC2PQ4 + (0.5 * dC2PQ4))) * (z >= 0.42))
- CaChC2R1_Membrane [Membrane]: initial ((x >= (xC2R1 - (0.5 * dC2R1))) * (x <= (xC2R1 + (0.5 * dC2R1))) * (y >= (yC2R1 - (0.5 * dC2R1))) * (y <= (yC2R1 + (0.5 * dC2R1))) * (z >= 0.42))
- CaChC2PQ6_Membrane [Membrane]: initial ((x >= (xC2PQ6 - (0.5 * dC2PQ6))) * (x <= (xC2PQ6 + (0.5 * dC2PQ6))) * (y >= (yC2PQ6 - (0.5 * dC2PQ6))) * (y <= (yC2PQ6 + (0.5 * dC2PQ6))) * (z >= 0.42))
- CaChC2N6_Membrane [Membrane]: initial ((x >= (xC2N6 - (0.5 * dC2N6))) * (x <= (xC2N6 + (0.5 * dC2N6))) * (y >= (yC2N6 - (0.5 * dC2N6))) * (y <= (yC2N6 + (0.5 * dC2N6))) * (z >= 0.42))

Reactions
1. EnB2 reaction: EnB2 [cytosol] + Ca [cytosol] <=> CaEnB2 [cytosol]
   rate = (((Kf * EnB2) * Ca) - (Kr * CaEnB2))
   with Kf = 11 s-1.uM-1, Kr = 2.607 s-1
   in cytosol
2. (ddd): CaNtNrCaCtCr [cytosol] + Ca [cytosol] <=> CaNtNrCaCrCaCr [cytosol]
   rate = (((Kf * CaNtNrCaCtCr) * Ca) - (Kr * CaNtNrCaCrCaCr))
   with Kf = 25 s-1.uM-1, Kr = 13 s-1
   in cytosol
3. (aaa): NtNtCaCrCaCr [cytosol] + Ca [cytosol] <=> CaNtNrCaCrCaCr [cytosol]
   rate = (((Kf * NtNtCaCrCaCr) * Ca) - (Kr * CaNtNrCaCrCaCr))
   with Kf = 1540 s-1.uM-1, Kr = 160000 s-1
   in cytosol
4. (bb): CaNtNrCtCt [cytosol] + Ca [cytosol] <=> CaNrCaNrCtCt [cytosol]
   rate = (((Kf * CaNtNrCtCt) * Ca) - (Kr * CaNrCaNrCtCt))
   with Kf = 32000 s-1.uM-1, Kr = 44000 s-1
   in cytosol
5. (dd): NtNtCaCtCr [cytosol] + Ca [cytosol] <=> NtNtCaCrCaCr [cytosol]
   rate = (((Kf * NtNtCaCtCr) * Ca) - (Kr * NtNtCaCrCaCr))
   with Kf = 25 s-1.uM-1, Kr = 13 s-1
   in cytosol
6. (bbb): CaNtNrCaCtCr [cytosol] + Ca [cytosol] <=> CaNrCaNrCaCtCr [cytosol]
   rate = (((Kf * CaNtNrCaCtCr) * Ca) - (Kr * CaNrCaNrCaCtCr))
   with Kf = 32000 s-1.uM-1, Kr = 44000 s-1
   in cytosol
7. (dddd): Ca [cytosol] + CaNrCaNrCaCtCr [cytosol] <=> CaNrCaNrCaCrCaCr [cytosol]
   rate = (((Kf * Ca) * CaNrCaNrCaCtCr) - (Kr * CaNrCaNrCaCrCaCr))
   with Kf = 25 s-1.uM-1, Kr = 13 s-1
   in cytosol
8. (A): ntntctct [cytosol] + Ca [cytosol] <=> Cantnrctct [cytosol]
   rate = (((Kf * ntntctct) * Ca) - (Kr * Cantnrctct))
   with Kf = 1540 s-1.uM-1, Kr = 160000 s-1
   in cytosol
9. (cc): Ca [cytosol] + CaNtNrCtCt [cytosol] <=> CaNtNrCaCtCr [cytosol]
   rate = (((Kf * Ca) * CaNtNrCtCt) - (Kr * CaNtNrCaCtCr))
   with Kf = 168 s-1.uM-1, Kr = 2600 s-1
   in cytosol
10. (a): NtNtCtCt [cytosol] + Ca [cytosol] <=> CaNtNrCtCt [cytosol]
   rate = (((Kf * NtNtCtCt) * Ca) - (Kr * CaNtNrCtCt))
   with Kf = 1540 s-1.uM-1, Kr = 160000 s-1
   in cytosol
11. (C): ntntctct [cytosol] + Ca [cytosol] <=> ntntCactcr [cytosol]
   rate = (((Kf * ntntctct) * Ca) - (Kr * ntntCactcr))
   with Kf = 168 s-1.uM-1, Kr = 2600 s-1
   in cytosol
12. (CCC): CanrCanrctct [cytosol] + Ca [cytosol] <=> CanrCanrCactcr [cytosol]
   rate = (((Kf * CanrCanrctct) * Ca) - (Kr * CanrCanrCactcr))
   with Kf = 168 s-1.uM-1, Kr = 2600 s-1
   in cytosol
13. (BB): Ca [cytosol] + Cantnrctct [cytosol] <=> CanrCanrctct [cytosol]
   rate = (((Kf * Ca) * Cantnrctct) - (Kr * CanrCanrctct))
   with Kf = 32000 s-1.uM-1, Kr = 44000 s-1
   in cytosol
14. (CC): Ca [cytosol] + Cantnrctct [cytosol] <=> CantnrCactcr [cytosol]
   rate = (((Kf * Ca) * Cantnrctct) - (Kr * CantnrCactcr))
   with Kf = 168 s-1.uM-1, Kr = 2600 s-1
   in cytosol
15. (BBB): CantnrCactcr [cytosol] + Ca [cytosol] <=> CanrCanrCactcr [cytosol]
   rate = (((Kf * CantnrCactcr) * Ca) - (Kr * CanrCanrCactcr))
   with Kf = 32000 s-1.uM-1, Kr = 44000 s-1
   in cytosol
16. (DDD): CantnrCactcr [cytosol] + Ca [cytosol] <=> CantnrCacrCacr [cytosol]
   rate = (((Kf * CantnrCactcr) * Ca) - (Kr * CantnrCacrCacr))
   with Kf = 25 s-1.uM-1, Kr = 13 s-1
   in cytosol
17. (AAA): ntntCacrCacr [cytosol] + Ca [cytosol] <=> CantnrCacrCacr [cytosol]
   rate = (((Kf * ntntCacrCacr) * Ca) - (Kr * CantnrCacrCacr))
   with Kf = 1540 s-1.uM-1, Kr = 160000 s-1
   in cytosol
18. (BBBB): CantnrCacrCacr [cytosol] + Ca [cytosol] <=> CanrCanrCacrCacr [cytosol]
   rate = (((Kf * CantnrCacrCacr) * Ca) - (Kr * CanrCanrCacrCacr))
   with Kf = 32000 s-1.uM-1, Kr = 44000 s-1
   in cytosol
19. r2: ntntCacrCacr [cytosol] <=> NtNtCaCrCaCr [cytosol]
   rate = ((Kf * ntntCacrCacr) - (Kr * NtNtCaCrCaCr))
   with Kf = 1e+06 s-1, Kr = 0 s-1
   in cytosol
20. (ccc): Ca [cytosol] + CaNrCaNrCtCt [cytosol] <=> CaNrCaNrCaCtCr [cytosol]
   rate = (((Kf * Ca) * CaNrCaNrCtCt) - (Kr * CaNrCaNrCaCtCr))
   with Kf = 168 s-1.uM-1, Kr = 2600 s-1
   in cytosol
21. EnB1 reaction: EnB1 [cytosol] + Ca [cytosol] <=> CaEnB1 [cytosol]
   rate = (((Kf * EnB1) * Ca) - (Kr * CaEnB1))
   with Kf = 87 s-1.uM-1, Kr = 35.757 s-1
   in cytosol
22. (bbbb): Ca [cytosol] + CaNtNrCaCrCaCr [cytosol] <=> CaNrCaNrCaCrCaCr [cytosol]
   rate = (((Kf * Ca) * CaNtNrCaCrCaCr) - (Kr * CaNrCaNrCaCrCaCr))
   with Kf = 32000 s-1.uM-1, Kr = 44000 s-1
   in cytosol
23. (c): NtNtCtCt [cytosol] + Ca [cytosol] <=> NtNtCaCtCr [cytosol]
   rate = (((Kf * NtNtCtCt) * Ca) - (Kr * NtNtCaCtCr))
   with Kf = 168 s-1.uM-1, Kr = 2600 s-1
   in cytosol
24. (aa): NtNtCaCtCr [cytosol] + Ca [cytosol] <=> CaNtNrCaCtCr [cytosol]
   rate = (((Kf * NtNtCaCtCr) * Ca) - (Kr * CaNtNrCaCtCr))
   with Kf = 1540 s-1.uM-1, Kr = 160000 s-1
   in cytosol
25. (AA): ntntCactcr [cytosol] + Ca [cytosol] <=> CantnrCactcr [cytosol]
   rate = (((Kf * ntntCactcr) * Ca) - (Kr * CantnrCactcr))
   with Kf = 1540 s-1.uM-1, Kr = 160000 s-1
   in cytosol
26. (DD): ntntCactcr [cytosol] + Ca [cytosol] <=> ntntCacrCacr [cytosol]
   rate = (((Kf * ntntCactcr) * Ca) - (Kr * ntntCacrCacr))
   with Kf = 25 s-1.uM-1, Kr = 13 s-1
   in cytosol
27. r0: CanrCanrCacrCacr [cytosol] <=> CaNrCaNrCaCrCaCr [cytosol]
   rate = ((Kf * CanrCanrCacrCacr) - (Kr * CaNrCaNrCaCrCaCr))
   with Kf = 1e+06 s-1, Kr = 0 s-1
   in cytosol
28. r1: CantnrCacrCacr [cytosol] <=> CaNtNrCaCrCaCr [cytosol]
   rate = ((Kf * CantnrCacrCacr) - (Kr * CaNtNrCaCrCaCr))
   with Kf = 1e+06 s-1, Kr = 0 s-1
   in cytosol
29. Ca to ATP binding: Ca [cytosol] + ATP [cytosol] <=> ATPCa [cytosol]
   rate = (((Kf * Ca) * ATP) - (Kr * ATPCa))
   with Kf = 500 s-1.uM-1, Kr = 100000 s-1
   in cytosol
30. (DDDD): CanrCanrCactcr [cytosol] + Ca [cytosol] <=> CanrCanrCacrCacr [cytosol]
   rate = (((Kf * CanrCanrCactcr) * Ca) - (Kr * CanrCanrCacrCacr))
   with Kf = 25 s-1.uM-1, Kr = 13 s-1
   in cytosol
31. Membrane Extrusion pump: Ca_extracellular [extracellular] <=> Ca [cytosol]
   modifier: pump [Membrane] (raises the rate)
   rate = - (pump * beta * krem * (Ca - Ca_rest) / adjust)
   with Ca_rest = 0.05 uM
   in Membrane
32. Cluster1_PQ1: Ca_extracellular [extracellular] <=> Ca [cytosol]
   modifier: CaChC1PQ1_Membrane [Membrane]
   rate = CaChC1PQ1_Membrane * ((989.892486229783*t+-0.5082907617917908)*(t>=0.0006704009693721965)*(t<0.0006761424534233271)) + ((549.4604483711963*t+-0.20911487837482065)*(t>=0.000679290299948452)*(t<0.0010202913052679728))
   in Membrane
33. Cluster1_PQ2: Ca_extracellular [extracellular] <=> Ca [cytosol]
   modifier: CaChC1PQ2_Membrane [Membrane]
   rate = CaChC1PQ2_Membrane * ((686.7323242146235*t+-0.32445514033189526)*(t>=0.0005559466486364823)*(t<0.0005896936882513976)) + ((846.915358270626*t+-0.41895163351095077)*(t>=0.0005904060693404507)*(t<0.0008470330250275299))
   in Membrane
34. Cluster1_PQ3: Ca_extracellular [extracellular] <=> Ca [cytosol]
   modifier: CaChC1PQ3_Membrane [Membrane]
   rate = CaChC1PQ3_Membrane * 0.0
   in Membrane
35. Cluster1_PQ4: Ca_extracellular [extracellular] <=> Ca [cytosol]
   modifier: CaChC1PQ4_Membrane [Membrane]
   rate = CaChC1PQ4_Membrane * 0.0
   in Membrane
36. Cluster1_PQ6: Ca_extracellular [extracellular] <=> Ca [cytosol]
   modifier: CaChC1PQ6_Membrane [Membrane]
   rate = CaChC1PQ6_Membrane * ((935.702209406692*t+-0.4724683831244999)*(t>=0.0006609728996847204)*(t<0.0007609726194201119))
   in Membrane
37. Cluster1_PQ5: Ca_extracellular [extracellular] <=> Ca [cytosol]
   modifier: CaChC1PQ5_Membrane [Membrane]
   rate = CaChC1PQ5_Membrane * 0.0
   in Membrane
38. Cluster1_PQ7: Ca_extracellular [extracellular] <=> Ca [cytosol]
   modifier: CaChC1PQ7_Membrane [Membrane]
   rate = CaChC1PQ7_Membrane * ((679.134373770586*t+-0.3043621465445155)*(t>=0.0006561743101850105)*(t<0.0009438034819363217))
   in Membrane
39. Cluster1_N1: Ca_extracellular [extracellular] <=> Ca [cytosol]
   modifier: CaChC1N1_Membrane [Membrane]
   rate = CaChC1N1_Membrane * 0.0
   in Membrane
40. Cluster1_N5: Ca_extracellular [extracellular] <=> Ca [cytosol]
   modifier: CaChC1N5_Membrane [Membrane]
   rate = CaChC1N5_Membrane * 0.0
   in Membrane
41. Cluster1_R1: Ca_extracellular [extracellular] <=> Ca [cytosol]
   modifier: CaChC1R1_Membrane [Membrane]
   rate = CaChC1R1_Membrane * 0.0
   in Membrane
42. Cluster1_N2: Ca_extracellular [extracellular] <=> Ca [cytosol]
   modifier: CaChC1N2_Membrane [Membrane]
   rate = CaChC1N2_Membrane * ((273.5006368270405*t+-0.09694661907055765)*(t>=0.0005022358459113628)*(t<0.0005473149551025771)) + ((761.067938168459*t+-0.36391390319199207)*(t>=0.0005477478811664204)*(t<0.0006280869712436137)) + ((853.3713424651107*t+-0.4218548107738307)*(t>=0.0006284654550670873)*(t<0.000838484077026963))
   in Membrane
43. Cluster1_N8: Ca_extracellular [extracellular] <=> Ca [cytosol]
   modifier: CaChC1N8_Membrane [Membrane]
   rate = CaChC1N8_Membrane * 0.0
   in Membrane
44. Cluster1_N7: Ca_extracellular [extracellular] <=> Ca [cytosol]
   modifier: CaChC1N7_Membrane [Membrane]
   rate = CaChC1N7_Membrane * 0.0
   in Membrane
45. Cluster1_N4: Ca_extracellular [extracellular] <=> Ca [cytosol]
   modifier: CaChC1N4_Membrane [Membrane]
   rate = CaChC1N4_Membrane * 0.0
   in Membrane
46. Cluster1_N6: Ca_extracellular [extracellular] <=> Ca [cytosol]
   modifier: CaChC1N6_Membrane [Membrane]
   rate = CaChC1N6_Membrane * 0.0
   in Membrane
47. Cluster1_N3: Ca_extracellular [extracellular] <=> Ca [cytosol]
   modifier: CaChC1N3_Membrane [Membrane]
   rate = CaChC1N3_Membrane * ((118.02003844107543*t+0.048166300379005475)*(t>=0.00040948451951553237)*(t<0.0006379105587193403)) + ((982.7601686412122*t+-0.503518234121876)*(t>=0.0006411386329479797)*(t<0.0006689654414332867)) + ((898.5718523447837*t+-0.4471671992180004)*(t>=0.000669320992918102)*(t<0.0007868138603863227)) + ((579.1255809971849*t+-0.1925650011221406)*(t>=0.0008149513228643745)*(t<0.0008552982810933101))
   in Membrane
48. Cluster2_N3: Ca_extracellular [extracellular] <=> Ca [cytosol]
   modifier: CaChC2N3_Membrane [Membrane]
   rate = CaChC2N3_Membrane * 0.0
   in Membrane
49. Cluster2_N1: Ca_extracellular [extracellular] <=> Ca [cytosol]
   modifier: CaChC2N1_Membrane [Membrane]
   rate = CaChC2N1_Membrane * 0.0
   in Membrane
50. Cluster2_N8: Ca_extracellular [extracellular] <=> Ca [cytosol]
   modifier: CaChC2N8_Membrane [Membrane]
   rate = CaChC2N8_Membrane * 0.0
   in Membrane
51. Cluster2_N7: Ca_extracellular [extracellular] <=> Ca [cytosol]
   modifier: CaChC2N7_Membrane [Membrane]
   rate = CaChC2N7_Membrane * ((-403.4676483509445*t+0.23656142201926245)*(t>=0.0004583370001530631)*(t<0.0004800132252654303)) + ((-136.7862686424923*t+0.10841840857740129)*(t>=0.00048122715107589065)*(t<0.0004969757770242339)) + ((782.2850909616873*t+-0.35566192095677635)*(t>=0.0005066045084414802)*(t<0.0007865646328577639))
   in Membrane
52. Cluster2_N4: Ca_extracellular [extracellular] <=> Ca [cytosol]
   modifier: CaChC2N4_Membrane [Membrane]
   rate = CaChC2N4_Membrane * 0.0
   in Membrane
53. Cluster2_PQ7: Ca_extracellular [extracellular] <=> Ca [cytosol]
   modifier: CaChC2PQ7_Membrane [Membrane]
   rate = CaChC2PQ7_Membrane * 0.0
   in Membrane
54. Cluster2_N5: Ca_extracellular [extracellular] <=> Ca [cytosol]
   modifier: CaChC2N5_Membrane [Membrane]
   rate = CaChC2N5_Membrane * 0.0
   in Membrane
55. Cluster2_PQ5: Ca_extracellular [extracellular] <=> Ca [cytosol]
   modifier: CaChC2PQ5_Membrane [Membrane]
   rate = CaChC2PQ5_Membrane * 0.0
   in Membrane
56. Cluster2_N2: Ca_extracellular [extracellular] <=> Ca [cytosol]
   modifier: CaChC2N2_Membrane [Membrane]
   rate = CaChC2N2_Membrane * 0.0
   in Membrane
57. Cluster2_PQ2: Ca_extracellular [extracellular] <=> Ca [cytosol]
   modifier: CaChC2PQ2_Membrane [Membrane]
   rate = CaChC2PQ2_Membrane * ((556.8057664614613*t+-0.2276442187196129)*(t>=0.0004841728258195849)*(t<0.0006478183949124947)) + ((984.4676908686914*t+-0.504691586916017)*(t>=0.0006478335005142542)*(t<0.0006635069595949562)) + ((708.8242656049608*t+-0.3148869877819721)*(t>=0.0006882770572160652)*(t<0.0008985193071240955))
   in Membrane
58. Cluster2_PQ3: Ca_extracellular [extracellular] <=> Ca [cytosol]
   modifier: CaChC2PQ3_Membrane [Membrane]
   rate = CaChC2PQ3_Membrane * ((956.5125055831421*t+-0.4866457548362147)*(t>=0.0006443098473645731)*(t<0.0007457615230021189))
   in Membrane
59. Cluster2_PQ1: Ca_extracellular [extracellular] <=> Ca [cytosol]
   modifier: CaChC2PQ1_Membrane [Membrane]
   rate = CaChC2PQ1_Membrane * 0.0
   in Membrane
60. Cluster2_PQ4: Ca_extracellular [extracellular] <=> Ca [cytosol]
   modifier: CaChC2PQ4_Membrane [Membrane]
   rate = CaChC2PQ4_Membrane * 0.0
   in Membrane
61. Cluster2_R1: Ca_extracellular [extracellular] <=> Ca [cytosol]
   modifier: CaChC2R1_Membrane [Membrane]
   rate = CaChC2R1_Membrane * ((979.5807754788359*t+-0.5014990271309478)*(t>=0.0006430116740110093)*(t<0.0006575815556809933)) + ((119.25865670010536*t+0.06508975824973662)*(t>=0.0006585689156836855)*(t<0.0025))
   in Membrane
62. Cluster2_PQ6: Ca_extracellular [extracellular] <=> Ca [cytosol]
   modifier: CaChC2PQ6_Membrane [Membrane]
   rate = CaChC2PQ6_Membrane * ((755.8258155942593*t+-0.33634739280135234)*(t>=0.0004984573703732067)*(t<0.0007518111473092524))
   in Membrane
63. Cluster2_N6: Ca_extracellular [extracellular] <=> Ca [cytosol]
   modifier: CaChC2N6_Membrane [Membrane]
   rate = CaChC2N6_Membrane * 0.0
   in Membrane

Parameters
d = 0.005 um; N = 1e+09 1; F = 96485.3 1; Ca_rest = 0.05 uM; Charge = 7.539e-05 1; h = 0.04 um; krem = 1500 s-1; beta = 0.089 um; adjust = 1 molecules.um-2; tmax = 0.0008125 s; A0 = 234730 1; sigma = 0.0001452 s
V0 = 0.122088 um3; CaM1_initial = 100 uM; CaM2_initial = 0 uM; deltAP = 0.02 s; q1 = 0 s; q2 = 0.02 s; mem1 = 1 1; mem2 = 1 1; rd = 0.06 uM; dC1PQ1 = 0.01 um; dC1PQ3 = 0.01 um; dC1PQ6 = 0.01 um
dC1PQ4 = 0.01 um; dC1PQ5 = 0.01 um; dC1PQ7 = 0.01 um; dC1PQ2 = 0.01 um; dC1N1 = 0.01 um; dC1N5 = 0.01 um; dC1R1 = 0.01 um; dC1N2 = 0.01 um; dC1N8 = 0.01 um; dC1N7 = 0.01 um; dC1N4 = 0.01 um; dC1N6 = 0.01 um
dC1N3 = 0.01 um; dC2N3 = 0.01 um; dC2N1 = 0.01 um; dC2N8 = 0.01 um; dC2N7 = 0.01 um; dC2N4 = 0.01 um; dC2PQ7 = 0.01 um; dC2N5 = 0.01 um; dC2PQ5 = 0.01 um; dC2N2 = 0.01 um; dC2PQ2 = 0.01 um; dC2PQ3 = 0.01 um
dC2PQ1 = 0.01 um; dC2PQ4 = 0.01 um; dC2R1 = 0.01 um; dC2PQ6 = 0.01 um; dC2N6 = 0.01 um; xC1N1 = -0.00273938 um; xC1N2 = -0.00911514 um; xC1N3 = 0.00247169 um; xC1N4 = 0.00200528 um; xC1N5 = 0.0293248 um; xC1N6 = -0.00256331 um; xC1N7 = 0.00247322 um
xC1N8 = 0.00221241 um; yC1N1 = 0.123723 um; yC1N2 = 0.0972583 um; yC1N3 = 0.0839167 um; yC1N4 = 0.100136 um; yC1N5 = 0.0957506 um; yC1N6 = 0.0877446 um; yC1N7 = 0.102237 um; yC1N8 = 0.0908928 um; yC1R1 = 0.0751208 um; xC1R1 = 3.95045e-05 um; xC2R1 = -0.0165925 um
yC2R1 = -0.0849534 um; xC2N1 = 0.0108724 um; xC2N2 = 0.00261912 um; xC2N3 = -0.0069875 um; xC2N4 = 8.77517e-07 um; xC2N5 = 0.0121146 um; xC2N6 = 0.0158136 um; xC2N7 = 0.0183892 um; xC2N8 = -0.00407365 um; yC2N1 = -0.0950916 um; yC2N2 = -0.118836 um; yC2N3 = -0.0882764 um
yC2N4 = -0.0998931 um; yC2N5 = -0.0826749 um; yC2N6 = -0.0785849 um; yC2N7 = -0.122047 um; yC2N8 = -0.128567 um; xC2PQ1 = -0.00407184 um; xC2PQ2 = -0.020984 um; xC2PQ3 = -0.00235146 um; xC2PQ4 = 0.0265216 um; xC2PQ5 = 0.00821327 um; xC2PQ6 = 0.0214429 um; xC2PQ7 = -0.00910853 um
yC2PQ1 = -0.100743 um; yC2PQ2 = -0.0978706 um; yC2PQ3 = -0.102736 um; yC2PQ4 = -0.0958377 um; yC2PQ5 = -0.0743087 um; yC2PQ6 = -0.117099 um; yC2PQ7 = -0.120437 um; xC1PQ1 = 0.020843 um; xC1PQ2 = -0.012454 um; xC1PQ3 = -0.0152911 um; xC1PQ4 = -0.00284061 um; xC1PQ5 = -0.00489965 um
xC1PQ6 = -0.028059 um; xC1PQ7 = -0.00385846 um; yC1PQ1 = 0.0784237 um; yC1PQ2 = 0.112452 um; yC1PQ3 = 0.11366 um; yC1PQ4 = 0.122259 um; yC1PQ5 = 0.114121 um; yC1PQ6 = 0.0960885 um; yC1PQ7 = 0.104202 um